EC 3.1.13.5: ribonuclease D (BRENDA)
Reaction: exonucleolytic cleavage that removes extra residues from the 3'-terminus of tRNA to produce 5'-mononucleotides
Class: Hydrolases > Acting on ester bonds > Exoribonucleases producing 5′-phosphomonoesters
Synonyms: RNase D
MetaCyc pathways: tRNA processing

Protein:
- Escherichia coli [Ghosh 1978, Cudny 1981a, Cudny 1981b, Blouin 1983, Zhang 1988a, Zhang 1988b, Zuo 2005]
- Tb09.211.3670 (Q38DE2); Trypanosoma brucei, Trypanosoma brucei 29-13 [Zimmer 2011]

Natural substrates and products:
- enzyme is involved in structured RNA processing; Escherichia coli [Zuo 2005]
- in vitro, TbRND exhibits 3' to 5' exoribonuclease activity, with specificity toward uridine homopolymers, including the 3' oligo(U) tails of guide RNAs that provide the sequence information for RNA editing; Trypanosoma brucei, Trypanosoma brucei 29-13 [Zimmer 2011]
- the enzyme may represent an intracellular scavenging mechanism for denatured tRNAs and other inactive RNA molecules; Escherichia coli [Ghosh 1978]
- tRNA containing extra residues at the 3'-terminus -> 5'-mononucleotide + tRNA (ribonuclease D is not essential for the normal growth of Escherichia coli or bacteriophage T4 or for the biosynthesis of a T4 suppressor tRNA); Escherichia coli [Blouin 1983]
- tRNA containing extra residues at the 3'-terminus -> 5'-mononucleotide + tRNA (the enzyme can act at the 3'-terminus of tRNA in vivo. RNase D participates in tRNA metabolism); Escherichia coli [Zhang 1988a]

Substrates and products:
- alteration of the 3'-terminal base has no effect on the rate of hydrolysis, whereas modification of the 3'-terminal sugar has a major effect. tRNA terminating with a 3'-phosphate is completely inactive as a substrate. The rate of hydrolysis of intact tRNA is very slow compared to tRNAs containing extra residues or compared to tRNAs from which part of the -C-C-A sequence has been removed. Oxidation of the terminal sugar, reduction of the dialdehyde with borohydride, or removal of the terminal AMP from intact tRNA increase the activity of the substrate. Addition of a second -C-C-A sequence gives an active substrate indicating that the relative resistance of intact tRNA to RNase D hydrolysis is not due to the sequence per se but to the structural environment of the 3'-terminus. The enzyme is an exonuclease which initiates hydrolysis at the 3'-terminus and removes 5'-mononucleotides in a random fashion; Escherichia coli [Cudny 1981b]
- substrate is gA6 RNA; Trypanosoma brucei, Trypanosoma brucei 29-13 [Zimmer 2011]
- structurally altered tRNA -> 5'-mononucleotide + ? (exonuclease activity. RNase D can recognize structurally altered tRNA molecules. The enzyme acts poorly on intact tRNA and is inactive with the synthetic polyribonucleotides, poly(A), poly(U), or double-stranded poly(A)*poly(U). The enzyme acts on diesterase-treated tRNA, but relatively poorly on intact tRNA. RNase D does not attack ribosomal RNA); Escherichia coli [Ghosh 1978]
- tRNA containing extra residues at the 3'-terminus -> 5'-mononucleotide + tRNA; Escherichia coli [Zhang 1988a]
- tRNA-C-C-A-Cn + H2O -> tRNA-C-C-A-Cn-1 + cytosine; Escherichia coli [Cudny 1981b]

Metals and ions:
- Co2+ (enzyme requires a divalent cation for activity. This requirement can be satisfied by Mg2+, Mn2+ or Co2+); Escherichia coli [Cudny 1981b]
- K+ (stimulates); Escherichia coli [Ghosh 1978]
- Mg2+ (enzyme requires a divalent cation for activity. This requirement can be satisfied by Mg2+, Mn2+ or Co2+); Escherichia coli [Cudny 1981b]
- Mg2+ (required, optimal concentration is 5 mM); Escherichia coli [Ghosh 1978]
- Mn2+ (can partially replace for Mg2+); Escherichia coli [Ghosh 1978]
- Mn2+ (enzyme requires a divalent cation for activity. This requirement can be satisfied by Mg2+, Mn2+ or Co2+); Escherichia coli [Cudny 1981b]

Activators (+):
- NH4+ (stimulates); Escherichia coli [Ghosh 1978]

Inhibitors (-):
- 5,5'-dithiobis(2-nitrobenzoic acid) (the enzyme is relatively insensitive to sulfhydryl reagents); Escherichia coli [Cudny 1981a]
- EDTA (inhibition can be reversed by Mg2+); Escherichia coli [Ghosh 1978]
- HgCl2 (the enzyme is relatively insensitive to sulfhydryl reagents, increased inhibition after addition of dithiothreitol); Escherichia coli [Cudny 1981a]
- Na+ (slight); Escherichia coli [Ghosh 1978]
- NEM (the enzyme is relatively insensitive to sulfhydryl reagents); Escherichia coli [Cudny 1981a]
- p-hydroxymercuribenzoate (the enzyme is relatively insensitive to sulfhydryl reagents); Escherichia coli [Cudny 1981a]

Specific activity:
- 5 µmol/min/mg; Escherichia coli [Cudny 1981a]

Function:
- evolution (TbRND shares sequence similarity with RNase D family enzymes but differs from all reported members of this family in possessing a CCHC zinc finger domain); Trypanosoma brucei [Zimmer 2011]
- malfunction (TbRND depletion results in gRNA tails extended by 2-3 nucleotides on average. Second, overexpression of wild-type but not catalytically inactive TbRND results in a substantial decrease in the total gRNA population and a consequent inhibition of RNA editing. The observed effects on the gRNA population are specific as rRNAs, which are also 3'-uridylated, are unaffected by TbRND depletion or overexpression, phenotypes, overview); Trypanosoma brucei [Zimmer 2011]
- physiological function (TbRND functions in guide RNA metabolism in vivo, TbRND is a 3' to 5' exoribonuclease that functions highly specific to the mitochondrion of trypanosomes. In vitro, TbRND exhibits 3' to 5' exoribonuclease activity, with specificity toward uridine homopolymers, including the 3' oligo(U) tails of guide RNAs that provide the sequence information for RNA editing); Trypanosoma brucei [Zimmer 2011]

Expression:
- up-regulated (the expression of mitochondrial exoribonuclease TbRND is highly up-regulated in the insect proliferative stage of the parasite); Trypanosoma brucei [Zimmer 2011]

Localisation:
- mitochondrion (predicted mitochondrial targeting sequence present at the N-terminus of TbRND); Trypanosoma brucei [Zimmer 2011]

Post-translational modification:
- the enzyme is devoid of nucleic acid; Escherichia coli [Cudny 1981a]

Variants:
- D80A (site-directed mutagenesis); Trypanosoma brucei [Zimmer 2011]

Subunits:
- monomer (1 * 40000, SDS-PAGE); Escherichia coli [Cudny 1981a]

Molecular weight:
- 40000 Da (gel filtration); Escherichia coli [Cudny 1981a]
- 60000 Da (gel filtration); Escherichia coli [Ghosh 1978]

pH optimum:
- 7.5-9 (with diesterase-treated tRNA as substrate); Escherichia coli [Ghosh 1978]
- 9.1-9.5; Escherichia coli [Cudny 1981b]

pH range:
- 8-10.3 (pH 8.0: about 50% of maximal activity, pH 10.3: about 70% of maximal activity); Escherichia coli [Cudny 1981b]

Temperature optimum:
- 24 °C (assay at); Trypanosoma brucei [Zimmer 2011]

pI:
- 6.2 (electrofocusing, pH-range 2-11); Escherichia coli [Cudny 1981a]

Thermal stability:
- the enzyme is sensitive to inactivation by elevated temperatures but can be protected by a variety of RNAs; Escherichia coli [Cudny 1981a]
- 50 °C (3-4 min, 50% loss of the activity against phosphodiesterase-treated tRNA); Escherichia coli [Cudny 1981a]

Storage:
- -20°C, 6 months, enzyme retains 90% of its activity; Escherichia coli [Cudny 1981a]

Crystal structure:
- 1.6 A resolution crystal structure. Hanging-drop technique was used for subsequent crystal optimizations. Each drop contains equal volumes of protein and reservoir solution. RNase D protein crystallizes in the presence of 2.02.5 M ammonium sulfate and various buffer conditions. The crystals used here are grown with a reservoir containing 2.22.3 sulfate and 0.1 M HEPES (pH 7.0). Crystals of RNase D usually appeared overnight under these conditions. Crystals grow to full size in 27 days, with a maximum size of over 1 mm in each dimension. Zn2+ -containing crystals are grown with 1 mM ZnSO4 included in the reservoir prior to drop setup. Mercury(II) derivatives are prepared by soaking RNase D crystals (without Zn2+) overnight in the mother liquor containing 5 mM HgSO4; Escherichia coli [Zuo 2005]

Cloning:
- ORF Tb09.211.3670, DNA and amino acid sequence determination and analysis, generation of pRND-MHT for tetracycline-regulated expression of TbRND with a C-terminal myc-His6-TAP tag in Trypanosoma brucei, expression of N-terminally GST- and His-tagged TbRND in Escherichia coli; Trypanosoma brucei [Zimmer 2011]

Purification:
- partial; Escherichia coli [Ghosh 1978]
- recombinant GST- and His-tagged TbRND from Escherichia coli by sequential affinity chromatography on glutathione and nickel affinity resins; Trypanosoma brucei [Zimmer 2011]

Names used:
- RNase D; Escherichia coli, Trypanosoma brucei [Zhang 1988b, Zimmer 2011]

References:
[Ghosh 1978] Ghosh, R.K.; Deutscher, M.P. Identification of an Escherichia coli nuclease acting on structurally altered transfer RNA molecules (1978), J. Biol. Chem., 253, 997-1000.
[Cudny 1981a] Cudny, H.; Zaniewski, R.; Deutscher, M.P. Escherichia coli RNase D. Purification and structural characterization of a putative processing nuclease (1981), J. Biol. Chem., 256, 5627-5632.
[Cudny 1981b] Cudny, H.; Zaniewski, R.; Deutscher, M.P. Escherichia coli RNase D. Catalytic properties and substrate specificity (1981), J. Biol. Chem., 256, 5633-5637.
[Blouin 1983] Blouin, R.T.; Zaniewski, R.; Deutscher, M.P. Ribonuclease D is not essential for the normal growth of Escherichia coli or bacteriophage T4 or for the biosynthesis of a T4 suppressor tRNA (1983), J. Biol. Chem., 258, 1423-1426.
[Zhang 1988a] Zhang, J.R.; Deutscher, M.P. Transfer RNA is a substrate for RNase D in vivo (1988), J. Biol. Chem., 263, 17909-17912.
[Zhang 1988b] Zhang, J.R.; Deutscher, M.P. Escherichia coli RNase D: sequencing of the rnd structural gene and purification of the overexpressed protein (1988), Nucleic Acids Res., 16, 6265-6278.
[Zuo 2005] Zuo, Y.; Wang, Y.; Malhotra, A. Crystal structure of Escherichia coli RNase D, an exoribonuclease involved in structured RNA processing (2005), Structure, 13, 973-984.
[Zimmer 2011] Zimmer, S.L.; McEvoy, S.M.; Li, J.; Qu, J.; Read, L.K. A novel member of the RNase D exoribonuclease family functions in mitochondrial guide RNA metabolism in Trypanosoma brucei (2011), J. Biol. Chem., 286, 10329-10340.